Pathway: protoporphyrin-IX biosynthesis
Organism: Cupriavidus taiwanensis (strain DSM 17343 / BCRC 17206 / CCUG 44338 / CIP 107171 / LMG 19424 / R1) (Ralstonia taiwanensis (strain LMG 19424))

Class: Porphyrin-containing compound metabolism

Sub-pathway: 5-aminolevulinate from L-glutamyl-tRNA(Glu)
Step 2 of 2: Glutamate-1-semialdehyde 2,1-aminomutase, gene hemL (RALTA_A0720), UniProt B3R312, EC 5.4.3.8
  (S)-4-amino-5-oxopentanoate = 5-aminolevulinate [RHEA:14265]
  Cofactors: pyridoxal 5'-phosphate
  Location: Cytoplasm
  Evidence for the pathway: by sequence model
